iAM_Pb448: Methionine Metabolism
Organism: Plasmodium berghei
3 reactions and 3 genes.
The model file names no subsystems; reactions are grouped by the subsystem or pathway that their identifiers have in BiGG, VMH, KEGG or MetaCyc, so a group may be only a fragment of its pathway.

1. Adenosylhomocysteinase, EC 3.3.1.1
   S-Adenosyl-L-homocysteine + H2O -> Adenosine + L-Homocysteine  (cytosol)
   Genes: PBANKA_123560
   Rhea 21708, 21710; KEGG R00192; MetaNetX MNXR95492

2. Homocysteine S-methyltransferase, EC 2.1.1.10
   S-Adenosyl-L-methionine + L-Homocysteine -> S-Adenosyl-L-homocysteine + H+ + L-Methionine  (cytosol)
   Genes: PBANKA_144830
   Rhea 21820, 21823; KEGG R00650; MetaNetX MNXR100577

3. Methionine adenosyltransferase, EC 2.5.1.6
   ATP + H2O + L-Methionine -> S-Adenosyl-L-methionine + Phosphate + Diphosphate  (cytosol)
   Genes: PBANKA_082310
   Rhea 21082, 21081; KEGG R00177; MetaNetX MNXR101407